Ribosomal RNA large subunit methyltransferase E (gene RLME, UniProt Q5GS59, HMDBP12069); also called 23S rRNA Um2552 methyltransferase, rRNA (uridine-2'-O-)-methyltransferase

Organism: Wolbachia endosymbiont strain TRS of Brugia malayi
EC: 2.1.1.166
Specific function: Specifically methylates the uridine in position 2552 of 23S rRNA at the 2'-O position of the ribose in the fully assembled 50S ribosomal subunit.
Domains: FtsJ (PF01728)

Associated metabolites:
2'-O-Methyluridine

Gene Ontology:
Cellular component: cytoplasm
Molecular function: rRNA (uridine-2'-O-)-methyltransferase activity

References:
PMID 15780005